Published model iAN840m: FUM transport
Organism: an organism that the file does not name
1 reaction and 1 gene.
The model file names no subsystems; reactions are grouped by the subsystem or pathway that their identifiers have in BiGG, VMH, KEGG or MetaCyc, so a group may be only a fragment of its pathway.

1. succinate:fumarate_antiporter (SUCFUMt)
   Fumarate_C4H2O4 [extra_organism] + Succinate_C4H4O4 [cytosol] <=> Fumarate_C4H2O4 [cytosol] + Succinate_C4H4O4 [extra_organism]
   Genes: dcuA